Regulon: T-box(Asp) regulon
Species: Lactococcus lactis subsp. lactis Il1403
Database: RegPrecise 3
Biological process: Amino acid metabolism
Effector: Asp-tRNA
Regulator family: RF00230
Regulog: T-box(Asp) - Streptococcaceae
Regulator type: RNA regulatory element
Size: 3 genes in 1 operons
Method: comparative genomics reconstruction; positions are relative to the first gene's start codon

Regulated operons:
Operon hisS-yueA-aspS
  Element: GTTATAATCAATCTG... at -182 (score 31.4)
  hisS (L0342): Histidyl-tRNA synthetase (EC 6.1.1.21)
  yueA (L25433): Diadenosine tetraphosphate (Ap4A) hydrolase and other HIT family hydrolases
  aspS (L0346): Aspartyl-tRNA synthetase (EC 6.1.1.12)
